MNXR204802: reaction in the MetaNetX namespace

Reaction: NADH (MNXM10) + acetyl-CoA (MNXM1104266) + FADH2 (MNXM1105762) + (7E,10E)-hexadecadienoyl-CoA(4-) (MNXM1372158) + 3 H(+) (MNXM1) = FAD (MNXM1364149) + linoelaidyl coenzyme A (MNXM1560664) + CoA (MNXM727276) + NAD(+) (MNXM8) + H2O (WATER)
Mass and charge balanced.

The same reaction in each source database:
- VMH FAOXTC182TC162m: Water + Nicotinamide adenine dinucleotide + Coenzyme A + Flavin adenine dinucleotide oxidized + linoelaidyl coenzyme A => h + Nicotinamide adenine dinucleotide - reduced + Acetyl-CoA + Flavin adenine dinucleotide reduced + trans7,10-hexadecadienoylcoa
